benzyl selenocyanate
Oryctolagus cuniculus, Comparative Toxicogenomics Database, MeSH C054108

Benzyl selenocyanate binds to protein:
- CYP1A2 (PMID 21732699)
